Target: S+UBC
Organism: Homo sapiens
Identifier: complex of P0CG48_P0DTC2

Regulation collected from pathway and interaction resources:
ADRM1+PSMA1+PSMA2+PSMA3+PSMA4+PSMA5+PSMA6+PSMA7+PSMB1+PSMB2+PSMB3+PSMB4+PSMB5+PSMB6+PSMB7+PSMC1+PSMC2+PSMC3+PSMC4+PSMC5+PSMC6+PSMD1+PSMD11+PSMD12+PSMD13+PSMD14+PSMD2+PSMD3+PSMD4+PSMD6+PSMD7+PSMD8+SEM1 complex inhibits S+UBC [SIGNOR; PMID 15571818]